Reaction catalysed:
- dTDP-beta-L-vancosamine + devancoaminyl-vancomycin = vancomycin + dTDP + H(+)
Rhea reactions: dTDP-beta-L-vancosamine + devancoaminyl-vancomycin = vancomycin + dTDP + H(+) (RHEA:39891)
Pathways recorded on its proteins:
- Antibiotic biosynthesis; vancomycin biosynthesis (1)

Swiss-Prot proteins (1 in 1 organisms):
- Amycolatopsis orientalis (Nocardia orientalis): gtfD (Q9AFC7)

This is EC 2.4.1.322, devancosaminyl-vancomycin vancosaminetransferase.
Other names: desvancosaminyl-vancomycin vancosaminetransferase; devancosamine-vancomycin TDP-vancosaminyltransferase
Class: Transferases (EC 2.-.-.-) > Glycosyltransferases (EC 2.4.-.-) > Hexosyltransferases (EC 2.4.1.-)
Comments:
- The enzyme, isolated from the bacterium Amycolatopsis orientalis, catalyzes the ultimate step in the biosynthesis of the antibiotic vancomycin.
